Polypeptide chain elongation in Corynebacterium urealyticum (strain ATCC 43042 / DSM 7109)

Class: Protein biosynthesis

Member: Elongation factor P, gene efp (cu0963), UniProt B1VDM5
  Location: Cytoplasm
  Function: Involved in peptide bond synthesis. Stimulates efficient translation and peptide-bond synthesis on native or reconstituted 70S ribosomes in vitro. Probably functions indirectly by altering the affinity of the ribosome for aminoacyl-tRNA, thus increasing their reactivity as acceptors for peptidyl transferase.
  Evidence for the pathway: by sequence model
